Type: protein
Organism: Homo sapiens

Curated causal relations that act on it:
1. ADORA1 (Adenosine receptor A1) up-regulates the activity of [this protein] by binding.
  Evidence (PMID 35302493; Homo sapiens, HEK-293A cell; Subtype(s): Gi2; Source: Bouvier; Cell line: HEK293T (Bouvier); % of 1' G protein subtype (GproteinDb merged): 85%): This study describes the development and validation of a genetically encoded ebBRET-based biosensor platform allowing live-cell mapping of GPCR-G protein coupling preferences covering 12 heterotrimeric G proteins. Profiling of 100 therapeutically relevant human GPCRs resulted in 1500 pathway-specific concentration-response curves and revealed a great diversity of coupling profiles ranging from exquisite selectivity to broad promiscuity.In our dataset, which is the first using unmodified GPCRs and Gα proteins (except for Gs), 29% of the receptors coupled to only one family, whereas others displayed more promiscuity by coupling to 2, 3, or 4 families (36%, 25%, and 10%, respectively).
2. ADORA3 (Adenosine receptor A3) up-regulates the activity of [this protein] by binding.
  Evidence (PMID 35302493; Homo sapiens, HEK-293A cell; Subtype(s): Gi2; Source: Bouvier; Cell line: HEK293T (Bouvier); % of 1' G protein subtype (GproteinDb merged): 92%): This study describes the development and validation of a genetically encoded ebBRET-based biosensor platform allowing live-cell mapping of GPCR-G protein coupling preferences covering 12 heterotrimeric G proteins. Profiling of 100 therapeutically relevant human GPCRs resulted in 1500 pathway-specific concentration-response curves and revealed a great diversity of coupling profiles ranging from exquisite selectivity to broad promiscuity.In our dataset, which is the first using unmodified GPCRs and Gα proteins (except for Gs), 29% of the receptors coupled to only one family, whereas others displayed more promiscuity by coupling to 2, 3, or 4 families (36%, 25%, and 10%, respectively).
3. ADRA2A (Alpha-2A adrenergic receptor) up-regulates the activity of [this protein] by binding.
  Evidence (PMID 35302493; Homo sapiens, HEK-293A cell; Subtype(s): Gi2; Source: Bouvier; Cell line: HEK293T (Bouvier); % of 1' G protein subtype (GproteinDb merged): 91%): This study describes the development and validation of a genetically encoded ebBRET-based biosensor platform allowing live-cell mapping of GPCR-G protein coupling preferences covering 12 heterotrimeric G proteins. Profiling of 100 therapeutically relevant human GPCRs resulted in 1500 pathway-specific concentration-response curves and revealed a great diversity of coupling profiles ranging from exquisite selectivity to broad promiscuity.In our dataset, which is the first using unmodified GPCRs and Gα proteins (except for Gs), 29% of the receptors coupled to only one family, whereas others displayed more promiscuity by coupling to 2, 3, or 4 families (36%, 25%, and 10%, respectively).
4. ADRA2B (Alpha-2B adrenergic receptor) up-regulates the activity of [this protein] by binding.
  Evidence (PMID 35302493; Homo sapiens, HEK-293A cell; Subtype(s): Gi2; Source: Bouvier; Cell line: HEK293T (Bouvier); % of 1' G protein subtype (GproteinDb merged): 87%): This study describes the development and validation of a genetically encoded ebBRET-based biosensor platform allowing live-cell mapping of GPCR-G protein coupling preferences covering 12 heterotrimeric G proteins. Profiling of 100 therapeutically relevant human GPCRs resulted in 1500 pathway-specific concentration-response curves and revealed a great diversity of coupling profiles ranging from exquisite selectivity to broad promiscuity.In our dataset, which is the first using unmodified GPCRs and Gα proteins (except for Gs), 29% of the receptors coupled to only one family, whereas others displayed more promiscuity by coupling to 2, 3, or 4 families (36%, 25%, and 10%, respectively).
5. ADRA2C (Alpha-2C adrenergic receptor) up-regulates the activity of [this protein] by binding.
  Evidence (PMID 35302493; Homo sapiens, HEK-293A cell; Subtype(s): Gi2; Source: Bouvier; Cell line: HEK293T (Bouvier); % of 1' G protein subtype (GproteinDb merged): 88%): This study describes the development and validation of a genetically encoded ebBRET-based biosensor platform allowing live-cell mapping of GPCR-G protein coupling preferences covering 12 heterotrimeric G proteins. Profiling of 100 therapeutically relevant human GPCRs resulted in 1500 pathway-specific concentration-response curves and revealed a great diversity of coupling profiles ranging from exquisite selectivity to broad promiscuity.In our dataset, which is the first using unmodified GPCRs and Gα proteins (except for Gs), 29% of the receptors coupled to only one family, whereas others displayed more promiscuity by coupling to 2, 3, or 4 families (36%, 25%, and 10%, respectively).
6. AGTR1 (Type-1 angiotensin II receptor) up-regulates the activity of [this protein] by binding.
  Evidence (PMID 35302493; Homo sapiens, HEK-293A cell; Subtype(s): Gi2; Source: Bouvier; Cell line: HEK293T (Bouvier); % of 1' G protein subtype (GproteinDb merged): 76%): This study describes the development and validation of a genetically encoded ebBRET-based biosensor platform allowing live-cell mapping of GPCR-G protein coupling preferences covering 12 heterotrimeric G proteins. Profiling of 100 therapeutically relevant human GPCRs resulted in 1500 pathway-specific concentration-response curves and revealed a great diversity of coupling profiles ranging from exquisite selectivity to broad promiscuity.In our dataset, which is the first using unmodified GPCRs and Gα proteins (except for Gs), 29% of the receptors coupled to only one family, whereas others displayed more promiscuity by coupling to 2, 3, or 4 families (36%, 25%, and 10%, respectively).
7. APLNR (Apelin receptor) up-regulates the activity of [this protein] by binding.
  Evidence (PMID 35302493; Homo sapiens, HEK-293A cell; Subtype(s): Gi2; Source: Bouvier; Cell line: HEK293T (Bouvier); % of 1' G protein subtype (GproteinDb merged): 99%): This study describes the development and validation of a genetically encoded ebBRET-based biosensor platform allowing live-cell mapping of GPCR-G protein coupling preferences covering 12 heterotrimeric G proteins. Profiling of 100 therapeutically relevant human GPCRs resulted in 1500 pathway-specific concentration-response curves and revealed a great diversity of coupling profiles ranging from exquisite selectivity to broad promiscuity.In our dataset, which is the first using unmodified GPCRs and Gα proteins (except for Gs), 29% of the receptors coupled to only one family, whereas others displayed more promiscuity by coupling to 2, 3, or 4 families (36%, 25%, and 10%, respectively).
8. AVPR1A (Vasopressin V1a receptor) up-regulates the activity of [this protein] by binding.
  Evidence (PMID 35302493; Homo sapiens, HEK-293A cell; Subtype(s): Gi2; Source: Bouvier; Cell line: HEK293T (Bouvier); % of 1' G protein subtype (GproteinDb merged): 77%): This study describes the development and validation of a genetically encoded ebBRET-based biosensor platform allowing live-cell mapping of GPCR-G protein coupling preferences covering 12 heterotrimeric G proteins. Profiling of 100 therapeutically relevant human GPCRs resulted in 1500 pathway-specific concentration-response curves and revealed a great diversity of coupling profiles ranging from exquisite selectivity to broad promiscuity.In our dataset, which is the first using unmodified GPCRs and Gα proteins (except for Gs), 29% of the receptors coupled to only one family, whereas others displayed more promiscuity by coupling to 2, 3, or 4 families (36%, 25%, and 10%, respectively).
9. BDKRB1 (B1 bradykinin receptor) up-regulates the activity of [this protein] by binding.
  Evidence (PMID 35302493; Homo sapiens, HEK-293A cell; Subtype(s): Gi2; Source: Bouvier; Cell line: HEK293T (Bouvier); % of 1' G protein subtype (GproteinDb merged): 88%): This study describes the development and validation of a genetically encoded ebBRET-based biosensor platform allowing live-cell mapping of GPCR-G protein coupling preferences covering 12 heterotrimeric G proteins. Profiling of 100 therapeutically relevant human GPCRs resulted in 1500 pathway-specific concentration-response curves and revealed a great diversity of coupling profiles ranging from exquisite selectivity to broad promiscuity.In our dataset, which is the first using unmodified GPCRs and Gα proteins (except for Gs), 29% of the receptors coupled to only one family, whereas others displayed more promiscuity by coupling to 2, 3, or 4 families (36%, 25%, and 10%, respectively).
10. BDKRB2 (B2 bradykinin receptor) up-regulates the activity of [this protein] by binding.
  Evidence (PMID 35302493; Homo sapiens, HEK-293A cell; Subtype(s): Gi2; Source: Bouvier; Cell line: HEK293T (Bouvier); % of 1' G protein subtype (GproteinDb merged): 77%): This study describes the development and validation of a genetically encoded ebBRET-based biosensor platform allowing live-cell mapping of GPCR-G protein coupling preferences covering 12 heterotrimeric G proteins. Profiling of 100 therapeutically relevant human GPCRs resulted in 1500 pathway-specific concentration-response curves and revealed a great diversity of coupling profiles ranging from exquisite selectivity to broad promiscuity.In our dataset, which is the first using unmodified GPCRs and Gα proteins (except for Gs), 29% of the receptors coupled to only one family, whereas others displayed more promiscuity by coupling to 2, 3, or 4 families (36%, 25%, and 10%, respectively).
11. C5AR1 (C5a anaphylatoxin chemotactic receptor 1) up-regulates the activity of [this protein] by binding.
  Evidence (PMID 35302493; Homo sapiens, HEK-293A cell; Subtype(s): Gi2; Source: Bouvier; Cell line: HEK293T (Bouvier); % of 1' G protein subtype (GproteinDb merged): 99%): This study describes the development and validation of a genetically encoded ebBRET-based biosensor platform allowing live-cell mapping of GPCR-G protein coupling preferences covering 12 heterotrimeric G proteins. Profiling of 100 therapeutically relevant human GPCRs resulted in 1500 pathway-specific concentration-response curves and revealed a great diversity of coupling profiles ranging from exquisite selectivity to broad promiscuity.In our dataset, which is the first using unmodified GPCRs and Gα proteins (except for Gs), 29% of the receptors coupled to only one family, whereas others displayed more promiscuity by coupling to 2, 3, or 4 families (36%, 25%, and 10%, respectively).
12. CALCR (Calcitonin receptor) up-regulates the activity of [this protein] by binding.
  Evidence (PMID 35302493; Homo sapiens, HEK-293A cell; Subtype(s): Gi2; Source: Bouvier; Cell line: HEK293T (Bouvier); % of 1' G protein subtype (GproteinDb merged): 68%): This study describes the development and validation of a genetically encoded ebBRET-based biosensor platform allowing live-cell mapping of GPCR-G protein coupling preferences covering 12 heterotrimeric G proteins. Profiling of 100 therapeutically relevant human GPCRs resulted in 1500 pathway-specific concentration-response curves and revealed a great diversity of coupling profiles ranging from exquisite selectivity to broad promiscuity.In our dataset, which is the first using unmodified GPCRs and Gα proteins (except for Gs), 29% of the receptors coupled to only one family, whereas others displayed more promiscuity by coupling to 2, 3, or 4 families (36%, 25%, and 10%, respectively).
13. CCKAR (Cholecystokinin receptor type A) up-regulates the activity of [this protein] by binding.
  Evidence (PMID 35302493; Homo sapiens, HEK-293A cell; Subtype(s): Gi2; Source: Bouvier; Cell line: HEK293T (Bouvier); % of 1' G protein subtype (GproteinDb merged): 84%): This study describes the development and validation of a genetically encoded ebBRET-based biosensor platform allowing live-cell mapping of GPCR-G protein coupling preferences covering 12 heterotrimeric G proteins. Profiling of 100 therapeutically relevant human GPCRs resulted in 1500 pathway-specific concentration-response curves and revealed a great diversity of coupling profiles ranging from exquisite selectivity to broad promiscuity.In our dataset, which is the first using unmodified GPCRs and Gα proteins (except for Gs), 29% of the receptors coupled to only one family, whereas others displayed more promiscuity by coupling to 2, 3, or 4 families (36%, 25%, and 10%, respectively).
14. CCR5 (C-C chemokine receptor type 5) up-regulates the activity of [this protein] by binding.
  Evidence (PMID 35302493; Homo sapiens, HEK-293A cell; Subtype(s): Gi2; Source: Bouvier; Cell line: HEK293T (Bouvier); % of 1' G protein subtype (GproteinDb merged): 96%): This study describes the development and validation of a genetically encoded ebBRET-based biosensor platform allowing live-cell mapping of GPCR-G protein coupling preferences covering 12 heterotrimeric G proteins. Profiling of 100 therapeutically relevant human GPCRs resulted in 1500 pathway-specific concentration-response curves and revealed a great diversity of coupling profiles ranging from exquisite selectivity to broad promiscuity.In our dataset, which is the first using unmodified GPCRs and Gα proteins (except for Gs), 29% of the receptors coupled to only one family, whereas others displayed more promiscuity by coupling to 2, 3, or 4 families (36%, 25%, and 10%, respectively).
15. CCR6 (C-C chemokine receptor type 6) up-regulates the activity of [this protein] by binding.
  Evidence (PMID 35302493; Homo sapiens, HEK-293A cell; Subtype(s): Gi2; Source: Bouvier; Cell line: HEK293T (Bouvier); % of 1' G protein subtype (GproteinDb merged): 94%): This study describes the development and validation of a genetically encoded ebBRET-based biosensor platform allowing live-cell mapping of GPCR-G protein coupling preferences covering 12 heterotrimeric G proteins. Profiling of 100 therapeutically relevant human GPCRs resulted in 1500 pathway-specific concentration-response curves and revealed a great diversity of coupling profiles ranging from exquisite selectivity to broad promiscuity.In our dataset, which is the first using unmodified GPCRs and Gα proteins (except for Gs), 29% of the receptors coupled to only one family, whereas others displayed more promiscuity by coupling to 2, 3, or 4 families (36%, 25%, and 10%, respectively).
16. CHRM1 (Muscarinic acetylcholine receptor M1) up-regulates the activity of [this protein] by binding.
  Evidence (PMID 35302493; Homo sapiens, HEK-293A cell; Subtype(s): Gi2; Source: Bouvier; Cell line: HEK293T (Bouvier); % of 1' G protein subtype (GproteinDb merged): 59%): This study describes the development and validation of a genetically encoded ebBRET-based biosensor platform allowing live-cell mapping of GPCR-G protein coupling preferences covering 12 heterotrimeric G proteins. Profiling of 100 therapeutically relevant human GPCRs resulted in 1500 pathway-specific concentration-response curves and revealed a great diversity of coupling profiles ranging from exquisite selectivity to broad promiscuity.In our dataset, which is the first using unmodified GPCRs and Gα proteins (except for Gs), 29% of the receptors coupled to only one family, whereas others displayed more promiscuity by coupling to 2, 3, or 4 families (36%, 25%, and 10%, respectively).
17. CHRM2 (Muscarinic acetylcholine receptor M2) up-regulates the activity of [this protein] by binding.
  Evidence (PMID 35302493; Homo sapiens, HEK-293A cell; Subtype(s): Gi2; Source: Bouvier; Cell line: HEK293T (Bouvier); % of 1' G protein subtype (GproteinDb merged): 88%): This study describes the development and validation of a genetically encoded ebBRET-based biosensor platform allowing live-cell mapping of GPCR-G protein coupling preferences covering 12 heterotrimeric G proteins. Profiling of 100 therapeutically relevant human GPCRs resulted in 1500 pathway-specific concentration-response curves and revealed a great diversity of coupling profiles ranging from exquisite selectivity to broad promiscuity.In our dataset, which is the first using unmodified GPCRs and Gα proteins (except for Gs), 29% of the receptors coupled to only one family, whereas others displayed more promiscuity by coupling to 2, 3, or 4 families (36%, 25%, and 10%, respectively).
18. CHRM3 (Muscarinic acetylcholine receptor M3) up-regulates the activity of [this protein] by binding.
  Evidence (PMID 35302493; Homo sapiens, HEK-293A cell; Subtype(s): Gi2; Source: Bouvier; Cell line: HEK293T (Bouvier); % of 1' G protein subtype (GproteinDb merged): 65%): This study describes the development and validation of a genetically encoded ebBRET-based biosensor platform allowing live-cell mapping of GPCR-G protein coupling preferences covering 12 heterotrimeric G proteins. Profiling of 100 therapeutically relevant human GPCRs resulted in 1500 pathway-specific concentration-response curves and revealed a great diversity of coupling profiles ranging from exquisite selectivity to broad promiscuity.In our dataset, which is the first using unmodified GPCRs and Gα proteins (except for Gs), 29% of the receptors coupled to only one family, whereas others displayed more promiscuity by coupling to 2, 3, or 4 families (36%, 25%, and 10%, respectively).
19. CHRM4 (Muscarinic acetylcholine receptor M4) up-regulates the activity of [this protein] by binding.
  Evidence (PMID 35302493; Homo sapiens, HEK-293A cell; Subtype(s): Gi2; Source: Bouvier; Cell line: HEK293T (Bouvier); % of 1' G protein subtype (GproteinDb merged): 94%): This study describes the development and validation of a genetically encoded ebBRET-based biosensor platform allowing live-cell mapping of GPCR-G protein coupling preferences covering 12 heterotrimeric G proteins. Profiling of 100 therapeutically relevant human GPCRs resulted in 1500 pathway-specific concentration-response curves and revealed a great diversity of coupling profiles ranging from exquisite selectivity to broad promiscuity.In our dataset, which is the first using unmodified GPCRs and Gα proteins (except for Gs), 29% of the receptors coupled to only one family, whereas others displayed more promiscuity by coupling to 2, 3, or 4 families (36%, 25%, and 10%, respectively).
20. CNR1 (Cannabinoid receptor 1) up-regulates the activity of [this protein] by binding.
  Evidence (PMID 35302493; Homo sapiens, HEK-293A cell; Subtype(s): Gi2; Source: Bouvier; Cell line: HEK293T (Bouvier); % of 1' G protein subtype (GproteinDb merged): 93%): This study describes the development and validation of a genetically encoded ebBRET-based biosensor platform allowing live-cell mapping of GPCR-G protein coupling preferences covering 12 heterotrimeric G proteins. Profiling of 100 therapeutically relevant human GPCRs resulted in 1500 pathway-specific concentration-response curves and revealed a great diversity of coupling profiles ranging from exquisite selectivity to broad promiscuity.In our dataset, which is the first using unmodified GPCRs and Gα proteins (except for Gs), 29% of the receptors coupled to only one family, whereas others displayed more promiscuity by coupling to 2, 3, or 4 families (36%, 25%, and 10%, respectively).
21. CNR2 (Cannabinoid receptor 2) up-regulates the activity of [this protein] by binding.
  Evidence (PMID 35302493; Homo sapiens, HEK-293A cell; Subtype(s): Gi2; Source: Bouvier; Cell line: HEK293T (Bouvier); % of 1' G protein subtype (GproteinDb merged): 98%): This study describes the development and validation of a genetically encoded ebBRET-based biosensor platform allowing live-cell mapping of GPCR-G protein coupling preferences covering 12 heterotrimeric G proteins. Profiling of 100 therapeutically relevant human GPCRs resulted in 1500 pathway-specific concentration-response curves and revealed a great diversity of coupling profiles ranging from exquisite selectivity to broad promiscuity.In our dataset, which is the first using unmodified GPCRs and Gα proteins (except for Gs), 29% of the receptors coupled to only one family, whereas others displayed more promiscuity by coupling to 2, 3, or 4 families (36%, 25%, and 10%, respectively).
22. CRHR1 (Corticotropin-releasing hormone receptor 1) up-regulates the activity of [this protein] by binding.
  Evidence (PMID 35302493; Homo sapiens, HEK-293A cell; Subtype(s): Gi2; Source: Bouvier; Cell line: HEK293T (Bouvier); % of 1' G protein subtype (GproteinDb merged): 72%): This study describes the development and validation of a genetically encoded ebBRET-based biosensor platform allowing live-cell mapping of GPCR-G protein coupling preferences covering 12 heterotrimeric G proteins. Profiling of 100 therapeutically relevant human GPCRs resulted in 1500 pathway-specific concentration-response curves and revealed a great diversity of coupling profiles ranging from exquisite selectivity to broad promiscuity.In our dataset, which is the first using unmodified GPCRs and Gα proteins (except for Gs), 29% of the receptors coupled to only one family, whereas others displayed more promiscuity by coupling to 2, 3, or 4 families (36%, 25%, and 10%, respectively).
23. CRHR2 (Corticotropin-releasing hormone receptor 2) up-regulates the activity of [this protein] by binding.
  Evidence (PMID 35302493; Homo sapiens, HEK-293A cell; Subtype(s): Gi2; Source: Bouvier; Cell line: HEK293T (Bouvier); % of 1' G protein subtype (GproteinDb merged): 74%): This study describes the development and validation of a genetically encoded ebBRET-based biosensor platform allowing live-cell mapping of GPCR-G protein coupling preferences covering 12 heterotrimeric G proteins. Profiling of 100 therapeutically relevant human GPCRs resulted in 1500 pathway-specific concentration-response curves and revealed a great diversity of coupling profiles ranging from exquisite selectivity to broad promiscuity.In our dataset, which is the first using unmodified GPCRs and Gα proteins (except for Gs), 29% of the receptors coupled to only one family, whereas others displayed more promiscuity by coupling to 2, 3, or 4 families (36%, 25%, and 10%, respectively).
24. CXCR2 (C-X-C chemokine receptor type 2) up-regulates the activity of [this protein] by binding.
  Evidence (PMID 35302493; Homo sapiens, HEK-293A cell; Subtype(s): Gi2; Source: Bouvier; Cell line: HEK293T (Bouvier); % of 1' G protein subtype (GproteinDb merged): 99%): This study describes the development and validation of a genetically encoded ebBRET-based biosensor platform allowing live-cell mapping of GPCR-G protein coupling preferences covering 12 heterotrimeric G proteins. Profiling of 100 therapeutically relevant human GPCRs resulted in 1500 pathway-specific concentration-response curves and revealed a great diversity of coupling profiles ranging from exquisite selectivity to broad promiscuity.In our dataset, which is the first using unmodified GPCRs and Gα proteins (except for Gs), 29% of the receptors coupled to only one family, whereas others displayed more promiscuity by coupling to 2, 3, or 4 families (36%, 25%, and 10%, respectively).
25. CXCR4 (C-X-C chemokine receptor type 4) up-regulates the activity of [this protein] by binding.
  Evidence (PMID 33073183; Homo sapiens, HEK-293 cell): Using this model, we have reported that CXCL12 activates Gi1, Gi2, or Gi3 heterotrimeric G proteins in a concentration-dependent manner
  Evidence (PMID 35302493; Homo sapiens, HEK-293A cell; Subtype(s): Gi2; Source: Bouvier; Cell line: HEK293T (Bouvier); % of 1' G protein subtype (GproteinDb merged): 100%): This study describes the development and validation of a genetically encoded ebBRET-based biosensor platform allowing live-cell mapping of GPCR-G protein coupling preferences covering 12 heterotrimeric G proteins. Profiling of 100 therapeutically relevant human GPCRs resulted in 1500 pathway-specific concentration-response curves and revealed a great diversity of coupling profiles ranging from exquisite selectivity to broad promiscuity.In our dataset, which is the first using unmodified GPCRs and Gα proteins (except for Gs), 29% of the receptors coupled to only one family, whereas others displayed more promiscuity by coupling to 2, 3, or 4 families (36%, 25%, and 10%, respectively).
26. CXCR5 (C-X-C chemokine receptor type 5) up-regulates the activity of [this protein] by binding.
  Evidence (PMID 35302493; Homo sapiens, HEK-293A cell; Subtype(s): Gi2; Source: Bouvier; Cell line: HEK293T (Bouvier); % of 1' G protein subtype (GproteinDb merged): 94%): This study describes the development and validation of a genetically encoded ebBRET-based biosensor platform allowing live-cell mapping of GPCR-G protein coupling preferences covering 12 heterotrimeric G proteins. Profiling of 100 therapeutically relevant human GPCRs resulted in 1500 pathway-specific concentration-response curves and revealed a great diversity of coupling profiles ranging from exquisite selectivity to broad promiscuity.In our dataset, which is the first using unmodified GPCRs and Gα proteins (except for Gs), 29% of the receptors coupled to only one family, whereas others displayed more promiscuity by coupling to 2, 3, or 4 families (36%, 25%, and 10%, respectively).
27. CYSLTR1 (Cysteinyl leukotriene receptor 1) up-regulates the activity of [this protein] by binding.
  Evidence (PMID 35302493; Homo sapiens, HEK-293A cell; Subtype(s): Gi2; Source: Bouvier; Cell line: HEK293T (Bouvier); % of 1' G protein subtype (GproteinDb merged): 98%): This study describes the development and validation of a genetically encoded ebBRET-based biosensor platform allowing live-cell mapping of GPCR-G protein coupling preferences covering 12 heterotrimeric G proteins. Profiling of 100 therapeutically relevant human GPCRs resulted in 1500 pathway-specific concentration-response curves and revealed a great diversity of coupling profiles ranging from exquisite selectivity to broad promiscuity.In our dataset, which is the first using unmodified GPCRs and Gα proteins (except for Gs), 29% of the receptors coupled to only one family, whereas others displayed more promiscuity by coupling to 2, 3, or 4 families (36%, 25%, and 10%, respectively).
28. CYSLTR2 (Cysteinyl leukotriene receptor 2) up-regulates the activity of [this protein] by binding.
  Evidence (PMID 35302493; Homo sapiens, HEK-293A cell; Subtype(s): Gi2; Source: Bouvier; Cell line: HEK293T (Bouvier); % of 1' G protein subtype (GproteinDb merged): 71%): This study describes the development and validation of a genetically encoded ebBRET-based biosensor platform allowing live-cell mapping of GPCR-G protein coupling preferences covering 12 heterotrimeric G proteins. Profiling of 100 therapeutically relevant human GPCRs resulted in 1500 pathway-specific concentration-response curves and revealed a great diversity of coupling profiles ranging from exquisite selectivity to broad promiscuity.In our dataset, which is the first using unmodified GPCRs and Gα proteins (except for Gs), 29% of the receptors coupled to only one family, whereas others displayed more promiscuity by coupling to 2, 3, or 4 families (36%, 25%, and 10%, respectively).
29. DRD2 (Dopamine receptor D2) up-regulates the activity of [this protein] by binding.
  Evidence (PMID 35302493; Homo sapiens, HEK-293A cell; Subtype(s): Gi2; Source: Bouvier; Cell line: HEK293T (Bouvier); % of 1' G protein subtype (GproteinDb merged): 87%): This study describes the development and validation of a genetically encoded ebBRET-based biosensor platform allowing live-cell mapping of GPCR-G protein coupling preferences covering 12 heterotrimeric G proteins. Profiling of 100 therapeutically relevant human GPCRs resulted in 1500 pathway-specific concentration-response curves and revealed a great diversity of coupling profiles ranging from exquisite selectivity to broad promiscuity.In our dataset, which is the first using unmodified GPCRs and Gα proteins (except for Gs), 29% of the receptors coupled to only one family, whereas others displayed more promiscuity by coupling to 2, 3, or 4 families (36%, 25%, and 10%, respectively).
30. EDNRA (Endothelin-1 receptor) up-regulates the activity of [this protein] by binding.
  Evidence (PMID 35302493; Homo sapiens, HEK-293A cell; Subtype(s): Gi2; Source: Bouvier; Cell line: HEK293T (Bouvier); % of 1' G protein subtype (GproteinDb merged): 90%): This study describes the development and validation of a genetically encoded ebBRET-based biosensor platform allowing live-cell mapping of GPCR-G protein coupling preferences covering 12 heterotrimeric G proteins. Profiling of 100 therapeutically relevant human GPCRs resulted in 1500 pathway-specific concentration-response curves and revealed a great diversity of coupling profiles ranging from exquisite selectivity to broad promiscuity.In our dataset, which is the first using unmodified GPCRs and Gα proteins (except for Gs), 29% of the receptors coupled to only one family, whereas others displayed more promiscuity by coupling to 2, 3, or 4 families (36%, 25%, and 10%, respectively).
31. F2R (Proteinase-activated receptor 1) up-regulates the activity of [this protein] by binding.
  Evidence (PMID 35302493; Homo sapiens, HEK-293A cell; Subtype(s): Gi2; Source: Bouvier; Cell line: HEK293T (Bouvier); % of 1' G protein subtype (GproteinDb merged): 66%): This study describes the development and validation of a genetically encoded ebBRET-based biosensor platform allowing live-cell mapping of GPCR-G protein coupling preferences covering 12 heterotrimeric G proteins. Profiling of 100 therapeutically relevant human GPCRs resulted in 1500 pathway-specific concentration-response curves and revealed a great diversity of coupling profiles ranging from exquisite selectivity to broad promiscuity.In our dataset, which is the first using unmodified GPCRs and Gα proteins (except for Gs), 29% of the receptors coupled to only one family, whereas others displayed more promiscuity by coupling to 2, 3, or 4 families (36%, 25%, and 10%, respectively).
32. F2RL1 (Proteinase-activated receptor 2) up-regulates the activity of [this protein] by binding.
  Evidence (PMID 35302493; Homo sapiens, HEK-293A cell; Subtype(s): Gi2; Source: Bouvier; Cell line: HEK293T (Bouvier); % of 1' G protein subtype (GproteinDb merged): 79%): This study describes the development and validation of a genetically encoded ebBRET-based biosensor platform allowing live-cell mapping of GPCR-G protein coupling preferences covering 12 heterotrimeric G proteins. Profiling of 100 therapeutically relevant human GPCRs resulted in 1500 pathway-specific concentration-response curves and revealed a great diversity of coupling profiles ranging from exquisite selectivity to broad promiscuity.In our dataset, which is the first using unmodified GPCRs and Gα proteins (except for Gs), 29% of the receptors coupled to only one family, whereas others displayed more promiscuity by coupling to 2, 3, or 4 families (36%, 25%, and 10%, respectively).
33. FFAR2 (Free fatty acid receptor 2) up-regulates the activity of [this protein] by binding.
  Evidence (PMID 35302493; Homo sapiens, HEK-293A cell; Subtype(s): Gi2; Source: Bouvier; Cell line: HEK293T (Bouvier); % of 1' G protein subtype (GproteinDb merged): 95%): This study describes the development and validation of a genetically encoded ebBRET-based biosensor platform allowing live-cell mapping of GPCR-G protein coupling preferences covering 12 heterotrimeric G proteins. Profiling of 100 therapeutically relevant human GPCRs resulted in 1500 pathway-specific concentration-response curves and revealed a great diversity of coupling profiles ranging from exquisite selectivity to broad promiscuity.In our dataset, which is the first using unmodified GPCRs and Gα proteins (except for Gs), 29% of the receptors coupled to only one family, whereas others displayed more promiscuity by coupling to 2, 3, or 4 families (36%, 25%, and 10%, respectively).
34. FFAR3 (Free fatty acid receptor 3) up-regulates the activity of [this protein] by binding.
  Evidence (PMID 35302493; Homo sapiens, HEK-293A cell; Subtype(s): Gi2; Source: Bouvier; Cell line: HEK293T (Bouvier); % of 1' G protein subtype (GproteinDb merged): 99%): This study describes the development and validation of a genetically encoded ebBRET-based biosensor platform allowing live-cell mapping of GPCR-G protein coupling preferences covering 12 heterotrimeric G proteins. Profiling of 100 therapeutically relevant human GPCRs resulted in 1500 pathway-specific concentration-response curves and revealed a great diversity of coupling profiles ranging from exquisite selectivity to broad promiscuity.In our dataset, which is the first using unmodified GPCRs and Gα proteins (except for Gs), 29% of the receptors coupled to only one family, whereas others displayed more promiscuity by coupling to 2, 3, or 4 families (36%, 25%, and 10%, respectively).
35. GCGR (Glucagon receptor) up-regulates the activity of [this protein] by binding.
  Evidence (PMID 35302493; Homo sapiens, HEK-293A cell; Subtype(s): Gi2; Source: Bouvier; Cell line: HEK293T (Bouvier); % of 1' G protein subtype (GproteinDb merged): 70%): This study describes the development and validation of a genetically encoded ebBRET-based biosensor platform allowing live-cell mapping of GPCR-G protein coupling preferences covering 12 heterotrimeric G proteins. Profiling of 100 therapeutically relevant human GPCRs resulted in 1500 pathway-specific concentration-response curves and revealed a great diversity of coupling profiles ranging from exquisite selectivity to broad promiscuity.In our dataset, which is the first using unmodified GPCRs and Gα proteins (except for Gs), 29% of the receptors coupled to only one family, whereas others displayed more promiscuity by coupling to 2, 3, or 4 families (36%, 25%, and 10%, respectively).
36. GHSR (Growth hormone secretagogue receptor type 1) up-regulates the activity of [this protein] by binding.
  Evidence (PMID 35302493; Homo sapiens, HEK-293A cell; Subtype(s): Gi2; Source: Bouvier; Cell line: HEK293T (Bouvier); % of 1' G protein subtype (GproteinDb merged): 82%): This study describes the development and validation of a genetically encoded ebBRET-based biosensor platform allowing live-cell mapping of GPCR-G protein coupling preferences covering 12 heterotrimeric G proteins. Profiling of 100 therapeutically relevant human GPCRs resulted in 1500 pathway-specific concentration-response curves and revealed a great diversity of coupling profiles ranging from exquisite selectivity to broad promiscuity.In our dataset, which is the first using unmodified GPCRs and Gα proteins (except for Gs), 29% of the receptors coupled to only one family, whereas others displayed more promiscuity by coupling to 2, 3, or 4 families (36%, 25%, and 10%, respectively).
37. GIPR (Gastric inhibitory polypeptide receptor) up-regulates the activity of [this protein] by binding.
  Evidence (PMID 35302493; Homo sapiens, HEK-293A cell; Subtype(s): Gi2; Source: Bouvier; Cell line: HEK293T (Bouvier); % of 1' G protein subtype (GproteinDb merged): 81%): This study describes the development and validation of a genetically encoded ebBRET-based biosensor platform allowing live-cell mapping of GPCR-G protein coupling preferences covering 12 heterotrimeric G proteins. Profiling of 100 therapeutically relevant human GPCRs resulted in 1500 pathway-specific concentration-response curves and revealed a great diversity of coupling profiles ranging from exquisite selectivity to broad promiscuity.In our dataset, which is the first using unmodified GPCRs and Gα proteins (except for Gs), 29% of the receptors coupled to only one family, whereas others displayed more promiscuity by coupling to 2, 3, or 4 families (36%, 25%, and 10%, respectively).
38. GLP1R (Glucagon-like peptide 1 receptor) up-regulates the activity of [this protein] by binding.
  Evidence (PMID 35302493; Homo sapiens, HEK-293A cell; Subtype(s): Gi2; Source: Bouvier; Cell line: HEK293T (Bouvier); % of 1' G protein subtype (GproteinDb merged): 64%): This study describes the development and validation of a genetically encoded ebBRET-based biosensor platform allowing live-cell mapping of GPCR-G protein coupling preferences covering 12 heterotrimeric G proteins. Profiling of 100 therapeutically relevant human GPCRs resulted in 1500 pathway-specific concentration-response curves and revealed a great diversity of coupling profiles ranging from exquisite selectivity to broad promiscuity.In our dataset, which is the first using unmodified GPCRs and Gα proteins (except for Gs), 29% of the receptors coupled to only one family, whereas others displayed more promiscuity by coupling to 2, 3, or 4 families (36%, 25%, and 10%, respectively).
39. GLP2R (Glucagon-like peptide 2 receptor) up-regulates the activity of [this protein] by binding.
  Evidence (PMID 35302493; Homo sapiens, HEK-293A cell; Subtype(s): Gi2; Source: Bouvier; Cell line: HEK293T (Bouvier); % of 1' G protein subtype (GproteinDb merged): 73%): This study describes the development and validation of a genetically encoded ebBRET-based biosensor platform allowing live-cell mapping of GPCR-G protein coupling preferences covering 12 heterotrimeric G proteins. Profiling of 100 therapeutically relevant human GPCRs resulted in 1500 pathway-specific concentration-response curves and revealed a great diversity of coupling profiles ranging from exquisite selectivity to broad promiscuity.In our dataset, which is the first using unmodified GPCRs and Gα proteins (except for Gs), 29% of the receptors coupled to only one family, whereas others displayed more promiscuity by coupling to 2, 3, or 4 families (36%, 25%, and 10%, respectively).

Regulated entity: GNAI2 (part 1 of 2)
Identifier: P04899
Protein name: Guanine nucleotide-binding protein G(i) subunit alpha-2